MNXR106140: Resistance-Nodulation-Cell Division (RND)

Reaction: hydrogencarbonate [side 1] + 2,4-dinitrophenyl-S-glutathione [side 1] + leukotriene A4 [side 2] = hydrogencarbonate [side 2] + 2,4-dinitrophenyl-S-glutathione [side 2] + leukotriene A4 [side 1]
Mass and charge balanced. Transport between compartments.
Compounds:
- hydrogencarbonate (MNXM1094693; chebi:17544), CHO3, charge -1, SMILES [H]OC(=O)[O-]
- 2,4-dinitrophenyl-S-glutathione (MNXM1101886; chebi:133977), C16H18N5O10S, charge -1, SMILES [NH3+][C@@H](CCC(=O)N[C@@H](CSC1=C([N+](=O)[O-])C=C([N+](=O)[O-])C=C1)C(=O)NCC(=O)[O-])C(=O)[O-]
- leukotriene A4 (MNXM1371766; chebi:57463), C20H29O3, charge -1, SMILES CCCCC/C=C\C/C=C\C=C\C=C\[C@@H]1O[C@H]1CCCC(=O)[O-]
EC numbers: 2.A.60.1.5

The same reaction in each source database:
- BiGG r2243 (Resistance-Nodulation-Cell Division (RND)): Bicarbonate [extracellular] + Leukotriene A4 cytosol [cytosol] + S-glutathionyl-2-4-dinitrobenzene [extracellular] = Bicarbonate [cytosol] + Leukotriene A4 cytosol [extracellular] + S-glutathionyl-2-4-dinitrobenzene [cytosol]
- VMH r2243: Bicarbonate [cytosol] + leukotriene A4(1-) [extracellular] + 1-(S-Glutathionyl)-2,4-Dinitrobenzene [cytosol] => Bicarbonate [extracellular] + leukotriene A4(1-) [cytosol] + 1-(S-Glutathionyl)-2,4-Dinitrobenzene [extracellular]
